Eif3d: innate immunity interactions
Curated in InnateDB. Organism: Mus musculus.

- Eed interacts with Eif3d (physical association). coimmunoprecipitation, stem cell, embryo, PMID 24457600; affinity chromatography technology, PMID 24457600